Reaction: pentadecanoate + NADPH = NADP(+) + (+)-artemisinic aldehyde + H2O
Not balanced or not checked.

The same reaction in each source database:
- ModelSEED: H2O + NADP + 6 H+ + artemisinic aldehyde = NADPH + Pentadecylic acid

Names: aldehyde dehydrogenase [NAD(P)+]; ALDEHYDE-DEHYDROGENASE-NADORNOP+-RXN.c.metaexp.CPD-7557_CPD-8462_NADP_NADPH; ALDH; aldehyde:NAD(P)+ oxidoreductase; aldehyde dehydrogenase [NAD(P)(+)]
EC numbers: 1.2.1.5 (aldehyde dehydrogenase [NAD(P)(+)])
Source identifiers: ModelSEED rxn36510
MetaNetX MNXR181825
